Complex: Non-canonical polycomb repressive complex 1.3, RING1-RYBP-CKIIA2 variant
Organism: Homo sapiens
Complex Portal accession: CPX-2283
Also called: ncPRC1.4 complex; Non-canonical PRC1 complex

Acts as a transcriptional activator. Lacks ubiquitin ligase activity potentially due to phosphorylation by casein kinase 2. The neuronal transcription factor AUTS2, recruits the EP300 transcriptional co-activator to promote gene activation.

Properties: The RING1 and PCGF component associate through extensive contacts between partially hydrophilic surfaces of their RING fingers, forming a heterodimeric RING ubiquitin ligase.

Gene Ontology: chromatin (GO:0000785); heterochromatin formation (GO:0031507); PRC1 complex (GO:0035102); positive regulation of DNA-templated transcription (GO:0045893)

Components:
1. the complex Casein kinase II complex, CSNK2A2 variant (CPX-2428)
2. RING1 (E3 ubiquitin-protein ligase RING1, UniProt Q06587)
3. PCGF3 (Polycomb group RING finger protein 3, UniProt Q3KNV8)
4. RYBP (RING1 and YY1-binding protein, UniProt Q8N488)
5. AUTS2 (Autism susceptibility gene 2 protein, UniProt Q8WXX7)

All protein subunits: AUTS2, CSNK2A2, CSNK2B, PCGF3, RING1, RYBP
EC: 2.7.11.1
Rhea reactions: RHEA:46608, RHEA:17989
Evidence: biological system reconstruction evidence based on inference from background scientific knowledge used in manual assertion (ECO:0005547)
References: PMID 22325352, PMID 33202645, PMID 35431798, PMID 25519132